MNXR163633: fenbendazole,[reduced NADPH---hemoprotein reductase]:oxygen oxidoreductase (sulfoxide-forming)

Reaction: fenbendazole S-oxide + [Oxidized NADPH---hemoprotein reductase] + H2O = fenbendazole + [Reduced NADPH---hemoprotein reductase] + O2
Not balanced or not checked.
Compounds:
- fenbendazole S-oxide (MNXM1100592; chebi:35812), C15H13N3O3S, charge 0, SMILES COC(=O)NC1=NC2=CC(S(=O)C3=CC=CC=C3)=CC=C2N1
- [Oxidized NADPH---hemoprotein reductase] (MNXM729103; keggC:C03161)
- H2O (WATER; mnx:WATER), H2O, charge 0, SMILES [H]O[H]
- fenbendazole (MNXM1100803; chebi:77092), C15H13N3O2S, charge 0, SMILES COC(=O)NC1=NC2=C(C=CC(SC3=CC=CC=C3)=C2)N1
- [Reduced NADPH---hemoprotein reductase] (MNXM728239; keggC:C03024)
- O2 (MNXM735438; chebi:15379), O2, charge 0, SMILES O=O
EC numbers: 1.14.14.73 (albendazole monooxygenase (sufoxide-forming))

The same reaction in each source database:
- KEGG R12069 (fenbendazole,[reduced NADPH---hemoprotein reductase]:oxygen oxidoreductase (sulfoxide-forming)): Fenbendazole + [Reduced NADPH---hemoprotein reductase] + Oxygen <=> Fenbendazole S-oxide + [Oxidized NADPH---hemoprotein reductase] + H2O
